PACRG-AS3 (Homo sapiens): relations recorded in Comparative Toxicogenomics Database

PACRG-AS3 is affected by cadmium atom [PMID 35301059].